isovaleryl-ACP (cpd11520) in ModelSEED biochemistry

formula C16H29N2O8PRS, charge -2, mass 441.0

Synonyms: 3-methylbutanoyl-ACP

Formed in:
- Isovaleryl-CoA + ACP <=> CoA + H+ + isovaleryl-ACP (rxn05383, EC 2.3.1.0)
Consumed in:
- Malonyl-acyl-carrierprotein- + isovaleryl-ACP <=> CO2 + ACP + 5-methyl-3-oxo-hexanoyl-ACP (rxn05384, EC 2.3.1.0)